Automatic matches of the figure's words to Homo sapiens gene names (unchecked): CISH

Caption: Outline of p-menthane monoterpene metabolism in peppermint glandular trichomes. The following enzymes are involved in this pathway: indicated by “(),” (−)-limonene synthase; indicated by “(),” (−)-limonene 3-hydroxylase; indicated by “(),” (−)-trans-isopiperitenol dehydrogenase; indicated by “(),” (−)-trans-isopiperitenone reductase; indicated by “(),” (+)-cis-isopulegone isomerase; indicated by “(),” (+)-menthofuran synthase; indicated by “(7a),” (+)-pulegone reductase [(−)-menthone-forming activity]; indicated by “(7b),” (+)-pulegone reductase [(+)-isomenthone-forming activity]; indicated by “(8a),” (−)-menthone: (−)-menthol reductase [(−)-menthol-forming activity]; indicated by “(8b),” (−)-menthone: (−)-menthol reductase [(+)-neoisomenthol-forming activity]; indicated by “(9a),” (−)-menthone: (+)-neomenthol reductase [(+)-neomenthol-forming activity]; indicated by “(9b),” (−)-menthone: (+)-neomenthol reductase [(+)-isomenthol-forming activity]. The subcellular compartmentation of p-menthane metabolic enzymes is color-coded: Cyt (blue), cytosol; ER (orange), endoplasmic reticulum; Lpl (green), leucoplasts; Mit (red), mitochondria. The inhibition of PR by (+)-menthofuran, as demonstrated in the present manuscript, is indicated by a red arc with an orthogonal red line.
Paper: A systems biology approach identifies the biochemical mechanisms regulating monoterpenoid essential oil composition in peppermint. Rigoberto Rios-Estepa, et al. Proc Natl Acad Sci U S A. 2008 Feb 26;105(8):2818-2823. PMC2268543, Fig. 1
Pathway figure: Outline of p-menthane monoterpene metabolism in peppermint glandular trichomes
